Organism: Homo sapiens
Source: DisGeNet, disease

Members (2):
CDKN2A, TP53

Category: Vulvar Lichen Sclerosus